Croton Oil
Mus musculus, Comparative Toxicogenomics Database, MeSH D003436

Croton Oil results in increased expression of mRNA:
- Ccl12, Ccl2, Ccl3, Ccl4, Ccl6, Ccl7, Ccl8, Ccl9, Ccr1, Ccr2, Csf2ra, Csf2rb, Csf2rb2, Csf3r, Cxcl1, Cxcl14, Cxcl16, Cxcl2, Cxcl5, Cxcr2, Cxcr4, Il10ra, Il11, Il13ra1, Il19, Il1a, Il24, Il4ra, Inhba, Ltb, Osm, Osmr, Pf4, Ppbp, Tnf, Tnfrsf12a, Tnfsf13b, Tnfsf14, Tslp, Vegfa (PMID 19647056)
- Bub1, Bub1b, Ccl17, Ccl22, Ccna2, Ccnb2, Ccne1, Cdc20, Cdc25c, Cdc6, Cdk1, Cdkn1a, E2f2, Grap2, Il2ra, Lig1, Orc1, Plk1, Pttg1, Rrm1, Rrm2, Tk1, Tnfrsf4, Tyms (PMID 21404309)
- Csf2, Gzmb, Il12b, Il1b, Il3, Il6 (PMID 18652873)

Croton Oil results in decreased expression of mRNA:
- Ccl21b, Cd36, Gstm1, Gstm3, Upb1 (PMID 21404309)
- Ccl21d, Il7, Ly6i (PMID 18242016)
- Cxcl9 (PMID 19647056)

Croton Oil results in increased expression of protein:
- Il12b, Il1b (PMID 18652873)
- Mmp9 (PMID 14515793)
- Tnf (PMID 32345916)

Croton Oil results in increased activity of protein:
- Mpo (PMID 32345916)

Interactions in context:
- [9,10-Dimethyl-1,2-benzanthracene co-treated with Croton Oil] results in increased expression of BCL2 mRNA (PMID 20537511)
- [9,10-Dimethyl-1,2-benzanthracene co-treated with Croton Oil] results in increased expression of BCL2 protein (PMID 20537511)
- Eugenol inhibits the reaction [[9,10-Dimethyl-1,2-benzanthracene co-treated with Croton Oil] results in increased expression of BCL2 mRNA] (PMID 20537511)
- Eugenol inhibits the reaction [[9,10-Dimethyl-1,2-benzanthracene co-treated with Croton Oil] results in increased expression of BCL2 protein] (PMID 20537511)
- [9,10-Dimethyl-1,2-benzanthracene co-treated with Croton Oil] results in increased cleavage of and results in increased activity of CASP3 protein (PMID 16517061)
- amarogentin inhibits the reaction [[9,10-Dimethyl-1,2-benzanthracene co-treated with Croton Oil] results in increased cleavage of and results in increased activity of CASP3 protein] (PMID 16517061)
- Plant Extracts inhibits the reaction [[9,10-Dimethyl-1,2-benzanthracene co-treated with Croton Oil] results in increased cleavage of and results in increased activity of CASP3 protein] (PMID 16517061)
- Croton Oil inhibits the reaction [Tetradecanoylphorbol Acetate results in decreased activity of CAT protein] (PMID 11243714)
- [9,10-Dimethyl-1,2-benzanthracene co-treated with Croton Oil] results in increased expression of CRP protein (PMID 37352108)
- Cisplatin inhibits the reaction [[9,10-Dimethyl-1,2-benzanthracene co-treated with Croton Oil] results in increased expression of CRP protein] (PMID 37352108)
- Cisplatin promotes the reaction [NPPC protein inhibits the reaction [[9,10-Dimethyl-1,2-benzanthracene co-treated with Croton Oil] results in increased expression of CRP protein]] (PMID 37352108)
- NPPC protein inhibits the reaction [[9,10-Dimethyl-1,2-benzanthracene co-treated with Croton Oil] results in increased expression of CRP protein] (PMID 37352108)
- NPPC protein promotes the reaction [Cisplatin inhibits the reaction [[9,10-Dimethyl-1,2-benzanthracene co-treated with Croton Oil] results in increased expression of CRP protein]] (PMID 37352108)
- [9,10-Dimethyl-1,2-benzanthracene co-treated with Croton Oil] results in increased expression of FOS mRNA (PMID 37352108)
- Cisplatin inhibits the reaction [[9,10-Dimethyl-1,2-benzanthracene co-treated with Croton Oil] results in increased expression of FOS mRNA] (PMID 37352108)
- Cisplatin promotes the reaction [NPPC protein inhibits the reaction [[9,10-Dimethyl-1,2-benzanthracene co-treated with Croton Oil] results in increased expression of FOS mRNA]] (PMID 37352108)
- NPPC protein inhibits the reaction [[9,10-Dimethyl-1,2-benzanthracene co-treated with Croton Oil] results in increased expression of FOS mRNA] (PMID 37352108)
- NPPC protein promotes the reaction [Cisplatin inhibits the reaction [[9,10-Dimethyl-1,2-benzanthracene co-treated with Croton Oil] results in increased expression of FOS mRNA]] (PMID 37352108)
- Croton Oil inhibits the reaction [Tetradecanoylphorbol Acetate results in decreased activity of GSR protein] (PMID 11243714)
- [9,10-Dimethyl-1,2-benzanthracene co-treated with Croton Oil] results in increased expression of IL1A mRNA (PMID 37352108)
- Cisplatin inhibits the reaction [[9,10-Dimethyl-1,2-benzanthracene co-treated with Croton Oil] results in increased expression of IL1A mRNA] (PMID 37352108)
- Cisplatin promotes the reaction [NPPC protein inhibits the reaction [[9,10-Dimethyl-1,2-benzanthracene co-treated with Croton Oil] results in increased expression of IL1A mRNA]] (PMID 37352108)
- NPPC protein inhibits the reaction [[9,10-Dimethyl-1,2-benzanthracene co-treated with Croton Oil] results in increased expression of IL1A mRNA] (PMID 37352108)
- NPPC protein promotes the reaction [Cisplatin inhibits the reaction [[9,10-Dimethyl-1,2-benzanthracene co-treated with Croton Oil] results in increased expression of IL1A mRNA]] (PMID 37352108)
- [9,10-Dimethyl-1,2-benzanthracene co-treated with Croton Oil] results in increased expression of IL1B mRNA (PMID 37352108)
- Cisplatin inhibits the reaction [[9,10-Dimethyl-1,2-benzanthracene co-treated with Croton Oil] results in increased expression of IL1B mRNA] (PMID 37352108)
- Cisplatin promotes the reaction [NPPC protein inhibits the reaction [[9,10-Dimethyl-1,2-benzanthracene co-treated with Croton Oil] results in increased expression of IL1B mRNA]] (PMID 37352108)
- NPPC protein inhibits the reaction [[9,10-Dimethyl-1,2-benzanthracene co-treated with Croton Oil] results in increased expression of IL1B mRNA] (PMID 37352108)
- NPPC protein promotes the reaction [Cisplatin inhibits the reaction [[9,10-Dimethyl-1,2-benzanthracene co-treated with Croton Oil] results in increased expression of IL1B mRNA]] (PMID 37352108)
- [9,10-Dimethyl-1,2-benzanthracene co-treated with Croton Oil] results in increased expression of IL2 mRNA (PMID 37352108)
- Cisplatin inhibits the reaction [[9,10-Dimethyl-1,2-benzanthracene co-treated with Croton Oil] results in increased expression of IL2 mRNA] (PMID 37352108)
- Cisplatin promotes the reaction [NPPC protein inhibits the reaction [[9,10-Dimethyl-1,2-benzanthracene co-treated with Croton Oil] results in increased expression of IL2 mRNA]] (PMID 37352108)
- NPPC protein inhibits the reaction [[9,10-Dimethyl-1,2-benzanthracene co-treated with Croton Oil] results in increased expression of IL2 mRNA] (PMID 37352108)
- NPPC protein promotes the reaction [Cisplatin inhibits the reaction [[9,10-Dimethyl-1,2-benzanthracene co-treated with Croton Oil] results in increased expression of IL2 mRNA]] (PMID 37352108)
- [9,10-Dimethyl-1,2-benzanthracene co-treated with Croton Oil] results in increased expression of IL6 mRNA (PMID 37352108)
- Cisplatin inhibits the reaction [[9,10-Dimethyl-1,2-benzanthracene co-treated with Croton Oil] results in increased expression of IL6 mRNA] (PMID 37352108)
- Cisplatin promotes the reaction [NPPC protein inhibits the reaction [[9,10-Dimethyl-1,2-benzanthracene co-treated with Croton Oil] results in increased expression of IL6 mRNA]] (PMID 37352108)
- NPPC protein inhibits the reaction [[9,10-Dimethyl-1,2-benzanthracene co-treated with Croton Oil] results in increased expression of IL6 mRNA] (PMID 37352108)
- NPPC protein promotes the reaction [Cisplatin inhibits the reaction [[9,10-Dimethyl-1,2-benzanthracene co-treated with Croton Oil] results in increased expression of IL6 mRNA]] (PMID 37352108)
- [9,10-Dimethyl-1,2-benzanthracene co-treated with Croton Oil] results in increased expression of JUN mRNA (PMID 37352108)
- Cisplatin inhibits the reaction [[9,10-Dimethyl-1,2-benzanthracene co-treated with Croton Oil] results in increased expression of JUN mRNA] (PMID 37352108)
- Cisplatin promotes the reaction [NPPC protein inhibits the reaction [[9,10-Dimethyl-1,2-benzanthracene co-treated with Croton Oil] results in increased expression of JUN mRNA]] (PMID 37352108)
- NPPC protein inhibits the reaction [[9,10-Dimethyl-1,2-benzanthracene co-treated with Croton Oil] results in increased expression of JUN mRNA] (PMID 37352108)
- NPPC protein promotes the reaction [Cisplatin inhibits the reaction [[9,10-Dimethyl-1,2-benzanthracene co-treated with Croton Oil] results in increased expression of JUN mRNA]] (PMID 37352108)
- [9,10-Dimethyl-1,2-benzanthracene co-treated with Croton Oil] results in increased expression of and results in increased activity of MMP2 protein (PMID 37352108)
- [9,10-Dimethyl-1,2-benzanthracene co-treated with Croton Oil] results in increased expression of MMP2 mRNA (PMID 37352108)
- Cisplatin inhibits the reaction [[9,10-Dimethyl-1,2-benzanthracene co-treated with Croton Oil] results in increased expression of and results in increased activity of MMP2 protein] (PMID 37352108)
- Cisplatin inhibits the reaction [[9,10-Dimethyl-1,2-benzanthracene co-treated with Croton Oil] results in increased expression of MMP2 mRNA] (PMID 37352108)
- Cisplatin promotes the reaction [NPPC protein inhibits the reaction [[9,10-Dimethyl-1,2-benzanthracene co-treated with Croton Oil] results in increased expression of and results in increased activity of MMP2 protein]] (PMID 37352108)
- Cisplatin promotes the reaction [NPPC protein inhibits the reaction [[9,10-Dimethyl-1,2-benzanthracene co-treated with Croton Oil] results in increased expression of MMP2 mRNA]] (PMID 37352108)
- NPPC protein inhibits the reaction [[9,10-Dimethyl-1,2-benzanthracene co-treated with Croton Oil] results in increased expression of MMP2 mRNA] (PMID 37352108)
- NPPC protein promotes the reaction [Cisplatin inhibits the reaction [[9,10-Dimethyl-1,2-benzanthracene co-treated with Croton Oil] results in increased expression of and results in increased activity of MMP2 protein]] (PMID 37352108)
- NPPC protein promotes the reaction [Cisplatin inhibits the reaction [[9,10-Dimethyl-1,2-benzanthracene co-treated with Croton Oil] results in increased expression of MMP2 mRNA]] (PMID 37352108)
- [9,10-Dimethyl-1,2-benzanthracene co-treated with Croton Oil] results in increased expression of and results in increased activity of MMP9 protein (PMID 37352108)
- [9,10-Dimethyl-1,2-benzanthracene co-treated with Croton Oil] results in increased expression of MMP9 mRNA (PMID 37352108)
- Cisplatin inhibits the reaction [[9,10-Dimethyl-1,2-benzanthracene co-treated with Croton Oil] results in increased expression of and results in increased activity of MMP9 protein] (PMID 37352108)
- Cisplatin inhibits the reaction [[9,10-Dimethyl-1,2-benzanthracene co-treated with Croton Oil] results in increased expression of MMP9 mRNA] (PMID 37352108)
- Cisplatin promotes the reaction [NPPC protein inhibits the reaction [[9,10-Dimethyl-1,2-benzanthracene co-treated with Croton Oil] results in increased expression of and results in increased activity of MMP9 protein]] (PMID 37352108)
- Cisplatin promotes the reaction [NPPC protein inhibits the reaction [[9,10-Dimethyl-1,2-benzanthracene co-treated with Croton Oil] results in increased expression of MMP9 mRNA]] (PMID 37352108)
- Dexamethasone inhibits the reaction [Croton Oil results in increased expression of MMP9 protein] (PMID 14515793)
- Indomethacin inhibits the reaction [Croton Oil results in increased expression of MMP9 protein] (PMID 14515793)
- NPPC protein inhibits the reaction [[9,10-Dimethyl-1,2-benzanthracene co-treated with Croton Oil] results in increased expression of and results in increased activity of MMP9 protein] (PMID 37352108)
- NPPC protein inhibits the reaction [[9,10-Dimethyl-1,2-benzanthracene co-treated with Croton Oil] results in increased expression of MMP9 mRNA] (PMID 37352108)
- NPPC protein promotes the reaction [Cisplatin inhibits the reaction [[9,10-Dimethyl-1,2-benzanthracene co-treated with Croton Oil] results in increased expression of and results in increased activity of MMP9 protein]] (PMID 37352108)
- NPPC protein promotes the reaction [Cisplatin inhibits the reaction [[9,10-Dimethyl-1,2-benzanthracene co-treated with Croton Oil] results in increased expression of MMP9 mRNA]] (PMID 37352108)
- Resveratrol inhibits the reaction [Croton Oil results in increased expression of MMP9 protein] (PMID 14515793)
- Cannabidiol inhibits the reaction [Croton Oil results in increased activity of MPO protein] (PMID 32345916)
- [9,10-Dimethyl-1,2-benzanthracene co-treated with Croton Oil] results in increased expression of MYC mRNA (PMID 20537511, 37352108)
- [9,10-Dimethyl-1,2-benzanthracene co-treated with Croton Oil] results in increased expression of MYC protein (PMID 20537511)
- Cisplatin inhibits the reaction [[9,10-Dimethyl-1,2-benzanthracene co-treated with Croton Oil] results in increased expression of MYC mRNA] (PMID 37352108)
- Cisplatin promotes the reaction [NPPC protein inhibits the reaction [[9,10-Dimethyl-1,2-benzanthracene co-treated with Croton Oil] results in increased expression of MYC mRNA]] (PMID 37352108)
- Eugenol inhibits the reaction [[9,10-Dimethyl-1,2-benzanthracene co-treated with Croton Oil] results in increased expression of MYC protein] (PMID 20537511)
- NPPC protein inhibits the reaction [[9,10-Dimethyl-1,2-benzanthracene co-treated with Croton Oil] results in increased expression of MYC mRNA] (PMID 37352108)
- NPPC protein promotes the reaction [Cisplatin inhibits the reaction [[9,10-Dimethyl-1,2-benzanthracene co-treated with Croton Oil] results in increased expression of MYC mRNA]] (PMID 37352108)
- NFE2L2 affects the susceptibility to Croton Oil (PMID 23564646)
- [9,10-Dimethyl-1,2-benzanthracene co-treated with Croton Oil] results in increased expression of NFKB1 mRNA (PMID 37352108)
- Cisplatin inhibits the reaction [[9,10-Dimethyl-1,2-benzanthracene co-treated with Croton Oil] results in increased expression of NFKB1 mRNA] (PMID 37352108)
- Cisplatin promotes the reaction [NPPC protein inhibits the reaction [[9,10-Dimethyl-1,2-benzanthracene co-treated with Croton Oil] results in increased expression of NFKB1 mRNA]] (PMID 37352108)
- NPPC protein inhibits the reaction [[9,10-Dimethyl-1,2-benzanthracene co-treated with Croton Oil] results in increased expression of NFKB1 mRNA] (PMID 37352108)
- NPPC protein promotes the reaction [Cisplatin inhibits the reaction [[9,10-Dimethyl-1,2-benzanthracene co-treated with Croton Oil] results in increased expression of NFKB1 mRNA]] (PMID 37352108)
- [9,10-Dimethyl-1,2-benzanthracene co-treated with Croton Oil] results in increased expression of NOS2 mRNA (PMID 37352108)
- [9,10-Dimethyl-1,2-benzanthracene co-treated with Croton Oil] results in increased expression of NOS2 protein (PMID 37352108)
- Cisplatin inhibits the reaction [[9,10-Dimethyl-1,2-benzanthracene co-treated with Croton Oil] results in increased expression of NOS2 mRNA] (PMID 37352108)
- Cisplatin inhibits the reaction [[9,10-Dimethyl-1,2-benzanthracene co-treated with Croton Oil] results in increased expression of NOS2 protein] (PMID 37352108)
- Cisplatin promotes the reaction [NPPC protein inhibits the reaction [[9,10-Dimethyl-1,2-benzanthracene co-treated with Croton Oil] results in increased expression of NOS2 mRNA]] (PMID 37352108)
- Cisplatin promotes the reaction [NPPC protein inhibits the reaction [[9,10-Dimethyl-1,2-benzanthracene co-treated with Croton Oil] results in increased expression of NOS2 protein]] (PMID 37352108)
- NPPC protein inhibits the reaction [[9,10-Dimethyl-1,2-benzanthracene co-treated with Croton Oil] results in increased expression of NOS2 mRNA] (PMID 37352108)
- NPPC protein inhibits the reaction [[9,10-Dimethyl-1,2-benzanthracene co-treated with Croton Oil] results in increased expression of NOS2 protein] (PMID 37352108)
- NPPC protein promotes the reaction [Cisplatin inhibits the reaction [[9,10-Dimethyl-1,2-benzanthracene co-treated with Croton Oil] results in increased expression of NOS2 mRNA]] (PMID 37352108)
- NPPC protein promotes the reaction [Cisplatin inhibits the reaction [[9,10-Dimethyl-1,2-benzanthracene co-treated with Croton Oil] results in increased expression of NOS2 protein]] (PMID 37352108)
- Cisplatin promotes the reaction [NPPC protein inhibits the reaction [[9,10-Dimethyl-1,2-benzanthracene co-treated with Croton Oil] results in increased expression of PCNA mRNA]] (PMID 37352108)
- Cisplatin promotes the reaction [NPPC protein inhibits the reaction [[9,10-Dimethyl-1,2-benzanthracene co-treated with Croton Oil] results in increased expression of PCNA protein]] (PMID 37352108)
- Cisplatin promotes the reaction [NPPC protein inhibits the reaction [[9,10-Dimethyl-1,2-benzanthracene co-treated with Croton Oil] results in increased expression of PTGS2 mRNA]] (PMID 37352108)
- Cisplatin promotes the reaction [NPPC protein inhibits the reaction [[9,10-Dimethyl-1,2-benzanthracene co-treated with Croton Oil] results in increased expression of PTGS2 protein]] (PMID 37352108)
- Cisplatin promotes the reaction [NPPC protein inhibits the reaction [[9,10-Dimethyl-1,2-benzanthracene co-treated with Croton Oil] results in increased expression of RELA protein]] (PMID 37352108)
- Cisplatin promotes the reaction [NPPC protein inhibits the reaction [[9,10-Dimethyl-1,2-benzanthracene co-treated with Croton Oil] results in increased expression of TNF mRNA]] (PMID 37352108)
- Cisplatin promotes the reaction [NPPC protein inhibits the reaction [[9,10-Dimethyl-1,2-benzanthracene co-treated with Croton Oil] results in increased expression of VEGFA mRNA]] (PMID 37352108)
- NPPC protein inhibits the reaction [[9,10-Dimethyl-1,2-benzanthracene co-treated with Croton Oil] results in increased expression of PCNA mRNA] (PMID 37352108)
- NPPC protein inhibits the reaction [[9,10-Dimethyl-1,2-benzanthracene co-treated with Croton Oil] results in increased expression of PCNA protein] (PMID 37352108)
- NPPC protein inhibits the reaction [[9,10-Dimethyl-1,2-benzanthracene co-treated with Croton Oil] results in increased expression of PTGS2 mRNA] (PMID 37352108)
- NPPC protein inhibits the reaction [[9,10-Dimethyl-1,2-benzanthracene co-treated with Croton Oil] results in increased expression of PTGS2 protein] (PMID 37352108)
- NPPC protein inhibits the reaction [[9,10-Dimethyl-1,2-benzanthracene co-treated with Croton Oil] results in increased expression of RELA protein] (PMID 37352108)
- NPPC protein inhibits the reaction [[9,10-Dimethyl-1,2-benzanthracene co-treated with Croton Oil] results in increased expression of TNF mRNA] (PMID 37352108)
- NPPC protein inhibits the reaction [[9,10-Dimethyl-1,2-benzanthracene co-treated with Croton Oil] results in increased expression of VEGFA mRNA] (PMID 37352108)
- NPPC protein promotes the reaction [Cisplatin inhibits the reaction [[9,10-Dimethyl-1,2-benzanthracene co-treated with Croton Oil] results in increased expression of PCNA mRNA]] (PMID 37352108)
- NPPC protein promotes the reaction [Cisplatin inhibits the reaction [[9,10-Dimethyl-1,2-benzanthracene co-treated with Croton Oil] results in increased expression of PCNA protein]] (PMID 37352108)
- NPPC protein promotes the reaction [Cisplatin inhibits the reaction [[9,10-Dimethyl-1,2-benzanthracene co-treated with Croton Oil] results in increased expression of PTGS2 mRNA]] (PMID 37352108)
- NPPC protein promotes the reaction [Cisplatin inhibits the reaction [[9,10-Dimethyl-1,2-benzanthracene co-treated with Croton Oil] results in increased expression of PTGS2 protein]] (PMID 37352108)
- NPPC protein promotes the reaction [Cisplatin inhibits the reaction [[9,10-Dimethyl-1,2-benzanthracene co-treated with Croton Oil] results in increased expression of RELA protein]] (PMID 37352108)
- NPPC protein promotes the reaction [Cisplatin inhibits the reaction [[9,10-Dimethyl-1,2-benzanthracene co-treated with Croton Oil] results in increased expression of TNF mRNA]] (PMID 37352108)
- NPPC protein promotes the reaction [Cisplatin inhibits the reaction [[9,10-Dimethyl-1,2-benzanthracene co-treated with Croton Oil] results in increased expression of VEGFA mRNA]] (PMID 37352108)
- Croton Oil inhibits the reaction [Tetradecanoylphorbol Acetate results in increased activity of ODC1 protein] (PMID 11243714)
- [9,10-Dimethyl-1,2-benzanthracene co-treated with Croton Oil] results in increased expression of PCNA mRNA (PMID 37352108)
- [9,10-Dimethyl-1,2-benzanthracene co-treated with Croton Oil] results in increased expression of PCNA protein (PMID 37352108)
- Cisplatin inhibits the reaction [[9,10-Dimethyl-1,2-benzanthracene co-treated with Croton Oil] results in increased expression of PCNA mRNA] (PMID 37352108)
- Cisplatin inhibits the reaction [[9,10-Dimethyl-1,2-benzanthracene co-treated with Croton Oil] results in increased expression of PCNA protein] (PMID 37352108)
- [9,10-Dimethyl-1,2-benzanthracene co-treated with Croton Oil] results in increased expression of PTGS2 mRNA (PMID 37352108)
- [9,10-Dimethyl-1,2-benzanthracene co-treated with Croton Oil] results in increased expression of PTGS2 protein (PMID 16517061, 37352108)
- amarogentin inhibits the reaction [[9,10-Dimethyl-1,2-benzanthracene co-treated with Croton Oil] results in increased expression of PTGS2 protein] (PMID 16517061)
- Cisplatin inhibits the reaction [[9,10-Dimethyl-1,2-benzanthracene co-treated with Croton Oil] results in increased expression of PTGS2 mRNA] (PMID 37352108)
- Cisplatin inhibits the reaction [[9,10-Dimethyl-1,2-benzanthracene co-treated with Croton Oil] results in increased expression of PTGS2 protein] (PMID 37352108)
- Plant Extracts inhibits the reaction [[9,10-Dimethyl-1,2-benzanthracene co-treated with Croton Oil] results in increased expression of PTGS2 protein] (PMID 16517061)
- [9,10-Dimethyl-1,2-benzanthracene co-treated with Croton Oil] results in increased expression of RELA protein (PMID 37352108)
- Cisplatin inhibits the reaction [[9,10-Dimethyl-1,2-benzanthracene co-treated with Croton Oil] results in increased expression of RELA protein] (PMID 37352108)
- [9,10-Dimethyl-1,2-benzanthracene co-treated with Croton Oil] results in increased expression of TNF mRNA (PMID 37352108)
- Cannabidiol inhibits the reaction [Croton Oil results in increased expression of TNF protein] (PMID 32345916)
- Cisplatin inhibits the reaction [[9,10-Dimethyl-1,2-benzanthracene co-treated with Croton Oil] results in increased expression of TNF mRNA] (PMID 37352108)
- [9,10-Dimethyl-1,2-benzanthracene co-treated with Croton Oil] results in increased expression of VEGFA mRNA (PMID 37352108)
- Cisplatin inhibits the reaction [[9,10-Dimethyl-1,2-benzanthracene co-treated with Croton Oil] results in increased expression of VEGFA mRNA] (PMID 37352108)

Effects on cell and tissue processes:
- Croton Oil results in decreased alkaline phosphatase activity, in Serum (PMID 16025432)
- [9,10-Dimethyl-1,2-benzanthracene co-treated with Croton Oil] results in increased cell population proliferation, in Skin (PMID 37352108)
- Cisplatin inhibits the reaction [[9,10-Dimethyl-1,2-benzanthracene co-treated with Croton Oil] results in increased cell population proliferation], in Skin (PMID 37352108)
- Cisplatin promotes the reaction [NPPC protein inhibits the reaction [[9,10-Dimethyl-1,2-benzanthracene co-treated with Croton Oil] results in increased cell population proliferation]], in Skin (PMID 37352108)
- NPPC protein inhibits the reaction [[9,10-Dimethyl-1,2-benzanthracene co-treated with Croton Oil] results in increased cell population proliferation], in Skin (PMID 37352108)
- NPPC protein promotes the reaction [Cisplatin inhibits the reaction [[9,10-Dimethyl-1,2-benzanthracene co-treated with Croton Oil] results in increased cell population proliferation]], in Skin (PMID 37352108)
- Croton Oil results in increased endopeptidase activity, in Ear (PMID 19422381)
- methylprednisolone aceponate inhibits the reaction [Croton Oil results in increased endopeptidase activity], in Ear (PMID 19422381)
- R-1,1,1-trifluoro-4-(5-fluoro-2,3-dihydrobenzofuran-7-yl)-4-methyl-2-(((2-methyl-5-quinolyl)amino)methyl)pentan-2-ol inhibits the reaction [Croton Oil results in increased endopeptidase activity], in Ear (PMID 19422381)
- Cannabidiol inhibits the reaction [Croton Oil results in increased inflammatory response], in Ear (PMID 32345916)
- Croton Oil results in increased inflammatory response, in Ear (PMID 32345916)
- Croton Oil results in increased leukocyte migration involved in inflammatory response, in Ear (PMID 19422381)
- methylprednisolone aceponate inhibits the reaction [Croton Oil results in increased leukocyte migration involved in inflammatory response], in Ear (PMID 19422381)
- R-1,1,1-trifluoro-4-(5-fluoro-2,3-dihydrobenzofuran-7-yl)-4-methyl-2-(((2-methyl-5-quinolyl)amino)methyl)pentan-2-ol inhibits the reaction [Croton Oil results in increased leukocyte migration involved in inflammatory response], in Ear (PMID 19422381)
- [9,10-Dimethyl-1,2-benzanthracene co-treated with Croton Oil] results in increased mast cell migration, in Skin (PMID 37352108)
- Cisplatin inhibits the reaction [[9,10-Dimethyl-1,2-benzanthracene co-treated with Croton Oil] results in increased mast cell migration], in Skin (PMID 37352108)
- Cisplatin promotes the reaction [NPPC protein inhibits the reaction [[9,10-Dimethyl-1,2-benzanthracene co-treated with Croton Oil] results in increased mast cell migration]], in Skin (PMID 37352108)
- NPPC protein inhibits the reaction [[9,10-Dimethyl-1,2-benzanthracene co-treated with Croton Oil] results in increased mast cell migration], in Skin (PMID 37352108)
- NPPC protein promotes the reaction [Cisplatin inhibits the reaction [[9,10-Dimethyl-1,2-benzanthracene co-treated with Croton Oil] results in increased mast cell migration]], in Skin (PMID 37352108)
